# ActRIIA-ActRIB-Smad3-Arip1 complex

Organism: Mus musculus
Source: CORUM
Cell line: Hippocampal primary neurons
Purification: anti tag coimmunoprecipitation
Reference: PMID 10681527

When COS-7 cells cotransfected with ActRIIA, ActRIB(K234R), 6Myc-ARIP1, and FLAG-Smad3 were incubated in the presence of (125)I-activin A, the (125)I-labeled receptor complex could be precipitated by either of the anti-Myc and anti-FLAG antibodies. Therefore, ARIP1 is capable of forming a complex with ActRIIA, ActRIB, and Smad3 in the presence of ligand.

Subunits (4):
- Magi2 (membrane associated guanylate kinase, WW and PDZ domain containing 2): Membrane-associated guanylate kinase, WW and PDZ domain-containing protein 2
- Smad3 (SMAD family member 3): Mothers against decapentaplegic homolog 3
- Acvr2a (activin receptor IIA): Activin receptor type-2A 
- Acvr1b (activin A receptor, type 1B): Activin receptor type-1B 

Functions: transmembrane receptor protein serine/threonine kinase signaling pathway; activin receptor signaling pathway
